Complex: Ccna2-Cdk1 complex
Organism: Mus musculus
Source: CORUM 5.0

Subunits:
1. Ccna2
2. Cdk1